A compound

Properties
  Formula: C43H66O14
  Exact mass: 806.4453
  Mol weight: 806.9757

Classification
  Glycosides > O-glycosides > Cardiac glycosides

The compound described above: Acetyldigitoxin
KEGG compound C22191

Comment
  Same as: D06881

Cross-references
  PubChem: 405226382
